Reaction: 1' Phosphoethanolamin lipidIVa (MNXM147659) [side 1] + Periplasmic lipid A binding protein (MNXM148424) [side 2] = 1' Phosphoethanolamin lipidIVa (MNXM147660) [side 2]
Not balanced or not checked. Transport between compartments.

The same reaction in each source database:
- BiGG: Periplasmic lipid A binding protein [periplasm] + 1' Phosphoethanolamin lipidIVa C70H132N3O26P3 [extracellular] = 1' Phosphoethanolamin lipidIVa C70H132N3O26P3 [periplasm]

Names: Phosphoethanolamine lipid IVa transport via vector periplasm to extracellular

Source identifiers: BiGG ENLIPIDAt2ex
MetaNetX MNXR138265
